Organism: Methylibium petroleiphilum (strain ATCC BAA-1232 / LMG 22953 / PM1)

Member: Lipoprotein signal peptidase, gene lspA (Mpe_A3047), UniProt A2SKB1, EC 3.4.23.36
  Release of signal peptides from bacterial membrane prolipoproteins. Hydrolyzes -Xaa-Yaa-Zaa-|-(S,diacylglyceryl)Cys-, in which Xaa is hydrophobic (preferably Leu), and Yaa (Ala or Ser) and Zaa (Gly or Ala) have small, neutral side chains.
  Location: Cell inner membrane; Multi-pass membrane protein
  Function: This protein specifically catalyzes the removal of signal peptides from prolipoproteins.
  Evidence for the pathway: by sequence model

Pathway: lipoprotein biosynthesis (signal peptide cleavage) (protein modification) in Methylibium petroleiphilum (strain ATCC BAA-1232 / LMG 22953 / PM1).
